A compound

[Properties]
* Formula: C10H15N3O3
* Exact mass: 225.1113
* Mol weight: 225.24

[Reactions]
* 4-(Methylnitrosamino)-1-(3-pyridyl)-1-butanol + Oxygen + NADPH + H+ <=> this compound + H2O + NADP+ (R09425, EC 1.14.14.1, 1.14.14.-)
* this compound <=> alpha-[3-(Nitrosoamino)propyl]-3-pyridinemethanol + Formaldehyde (R09432)

[Pathways]
* Metabolism of xenobiotics by cytochrome P450 (map00980)
* Chemical carcinogenesis - DNA adducts (map05204)

[Networks]
* DNA adduct formation (cancer) (nt06250)

Name of this compound: alpha-[3-[(Hydroxymethyl)nitrosoamino]propyl]-3-pyridinemethanol
KEGG compound C19580

[Cross-references]
* PubChem: 124490252
* ChEBI: 82574
